Organism: Homo sapiens

Receptors in cell-cell communication lists:
1. ATP5B: listed by NicheNet v1; predicted
2. CFTR (Cystic fibrosis transmembrane conductance regulator): listed by NicheNet v1; predicted
3. CNGA2 (Cyclic nucleotide-gated channel alpha-2): listed by NicheNet v1; predicted
4. CNGA4 (Cyclic nucleotide-gated channel alpha-4): listed by NicheNet v1; predicted
5. CNGB1 (Cyclic nucleotide-gated channel beta-1): listed by NicheNet v1; predicted
6. DDR1 (Epithelial discoidin domain-containing receptor 1): listed by NicheNet v1; predicted
7. PKD2 (Polycystin-2): listed by NicheNet v1; predicted
8. PKD2L1 (Polycystin-2-like protein 1): listed by NicheNet v1; predicted
9. RHO (Rhodopsin): listed by NicheNet v1; predicted

Ligand: PKD1
Protein name: Polycystin-1